EC 2.3.1.21: carnitine O-palmitoyltransferase (BRENDA) (part 8 of 12)
Reaction: palmitoyl-CoA + L-carnitine = CoA + L-palmitoylcarnitine

Source tissue:
- activity of tissue-specific isozymes L-CPT1 and M-CPT1, overview; Rattus norvegicus [Doh 2005]
- liver L-CPT I is identical with the small isoform CPT I from heart, the large isoform of CPT I from heart resembles M-CPT I from skeletal muscle; Rattus norvegicus [Weis 1994]
- no activity in spleen; Ovis aries [Price 2003]
- not in spleen; Rattus norvegicus [Brown 1997]
- ontogeny and activity in liver and muscle throughout growth and development of the domestic felid, overview; Felis catus [Lin 2005]
- ontogeny, enzyme activity, and tenzyme expression throughout growth and development, overview; Sus scrofa [Lyvers Peffer 2007]
- ubiquitous expression of CPT2; Homo sapiens [Bonnefont 2004]
- 3T3-L1 cell (CPT I and CPT II); Mus musculus [Brown 1997]
- adipocyte; Rattus norvegicus, Mus musculus, Homo sapiens, Mesocricetus auratus [Saggerson 1982, Brown 1997]
- adipose tissue; Ovis aries, Oncorhynchus mykiss, Megalobrama amblycephala [Price 2003, Morash 2009, Lu 2016]
- adipose tissue (CPT1-B); Homo sapiens [Bonnefont 2004]
- astrocyte (isoforms CPT1a and CPT2 are expressed exclusively by astrocytes); Rattus norvegicus [Jernberg 2017]
- brain; Ovis aries, Homo sapiens, Rattus norvegicus, Mus musculus, Megalobrama amblycephala [Price 2003, Tamaoki 2002, Sierra 2008, Wolfgang 2008, Lu 2016]
- brain (CPT1-C is predominantly expressed in); Homo sapiens [Bonnefont 2004]
- brain (brain isoform CPT1a RNA and total protein expression are unchanged throughout post-natal development (PND0, PND7, PND14, PND21 and PND50). Acylcarnitines, generated by CPT1a, significantly increase with age and peak at PND21 in all brain regions, concurrent with the increased expression of enzymes involved in mitochondrial beta-oxidation); Rattus norvegicus [Jernberg 2017]
- brain (brain isoform CPT2 RNA peaks at post-natal day 21 and remains unchanged through post-natal day 50 in all regions studied. CPT2 transcript abundance is highly developmentally regulated in the cortex, midbrain, and cerebellum, and significantly increases with age. The peak of acylcarnitine abundance in all brain regions profiled at post-natal day 21 corresponds to the maximal expression of CPT2 mRNA); Rattus norvegicus [Jernberg 2017]
- brain (brain-specific enzyme); Homo sapiens, Mus musculus [Zaugg 2011]
- brain (brain-specific isozyme); Mus musculus [Wolfgang 2006]
- brain (high level of mRNA); Ovis aries [Price 2003]
- brain (low content L-CPT I and CPT II); Rattus norvegicus [Brown 1997]
- breast cancer cell; Homo sapiens [Menezes dos Reis 2019]
- brown adipose tissue (CPT II, M-CPT I); Mesocricetus auratus [Brown 1997]
- brown adipose tissue (CPT II, M-CPT I, L-CPT I); Mus musculus, Rattus norvegicus [Brown 1997]
- brown adipose tissue (M-CPT1 isozyme); Rattus norvegicus [Doh 2005]
- brown adipose tissue (interscapular); Rattus norvegicus [Saggerson 1982]
- BT-549 cell; Homo sapiens [Menezes dos Reis 2019]
- CAOV-3 cell; Homo sapiens [Pucci 2016]
- cardiomyocyte; Mus musculus, Rattus norvegicus [Kuroda 2007]
- colon (low level of expression of CPT1-C); Homo sapiens [Bonnefont 2004]
- duodenum (L-CPT I); Sus scrofa [Nicot 2001]
- erythrocyte; Rattus norvegicus [Murthy 1987]
- extensor digitorum communis; Zonotrichia albicollis [Price 2011]
- eye (lowest expression); Megalobrama amblycephala [Lu 2016]
- fat body; Drosophila melanogaster [Price 2010]
- fat body (present to a significant greater extent in flight muscle than in fat body); Drosophila melanogaster [Price 2010]
- fibroblast; Homo sapiens [Bonnefont 2004, Greenberg 2009, Violante 2013b, Yao 2015]
- flight muscle; Valanga nigricornis [Lee 1983]
- gill; Megalobrama amblycephala [Lu 2016]
- GM03440 cell; Homo sapiens [Setoyama 2013]
- HCC-1937 cell; Homo sapiens [Menezes dos Reis 2019]
- HCC-70 cell; Homo sapiens [Menezes dos Reis 2019]
- heart; Bos taurus, Rattus norvegicus, Mus musculus, Homo sapiens, Ovis aries, Sus scrofa [Fiol 1984, Clarke 1981, Ramsay 1988, Fiol 1988, Halperin 1979, Chung 1992, Kerner 1990, Cook 1984, Paulson 1984, Pande 1986, Woeltje 1990b, Brown 1997, Eaton 2001, Bieber 1986, Zhu 2003, Dai 2003, Price 2003, Doh 2005, Sorokina 2007, Yamazaki 2008, Matsuo 2010, Xi 2008, Sharma 2010, Hada 2012]
- heart (2 isoforms of CPT I); Rattus norvegicus [Weis 1994]
- heart (CPT II, M-CPT I and low content of L-CPT I); Homo sapiens, Rattus norvegicus [Brown 1997]
- heart (CPT1-B); Homo sapiens [Bonnefont 2004]
- heart (L-CPT I); Sus scrofa [Nicot 2001]
- heart (M-CPT I); Homo sapiens, Sus scrofa [Zhu 1997, Nicot 2001]
- heart (high level of mRNA); Ovis aries [Price 2003]
- heart (highest activity in liver and heart); Tachysurus fulvidraco [Zheng 2013]
- heart (isozyme M-CPT I); Homo sapiens [Liu 2005]
- heart (predominant expression); Megalobrama amblycephala [Lu 2016]
- heart ventricle; Mus musculus, Rattus norvegicus [Kuroda 2007]
- HEK-293 cell (kidney cell line); Homo sapiens [Bentebibel 2006]
- HeLa cell; Homo sapiens [Setoyama 2013]
- Hep-G2 cell; Homo sapiens [Shin 2006, Setoyama 2013]
- hepatocyte; Rattus norvegicus [Stefanovic-Racic 2008, Sadana 2007]
- hepatopancreas; Ctenopharyngodon idella [Hu 2015]
- hippocampus (expression of isoforms CPT1a and CPT2 increases during brain development and is enriched in hippocampus relative to the cortex, midbrain, and cerebellum); Rattus norvegicus [Jernberg 2017]
- hippocampus (no age differences are detected in CPT2 mRNA expression in hippocampus); Rattus norvegicus [Jernberg 2017]
- HK-2 cell; Homo sapiens [Lee 2020]
- INS-1 823/13 cell (pancreatic cell line); Homo sapiens [Bentebibel 2006]
- intestine; Megalobrama amblycephala, Tachysurus fulvidraco, Myxocyprinus asiaticus [Lu 2016, Zheng 2013, Liu 2014]
- intestine (small and large, L-CPT I and CPT II); Rattus norvegicus [Brown 1997]
- juvenile; Tachysurus fulvidraco [Zheng 2013]
- kidney; Ovis aries, Homo sapiens, Rattus norvegicus, Sus scrofa, Megalobrama amblycephala [Price 2003, Bentebibel 2006, Doh 2005, Xi 2008, Lu 2016]
- kidney (L-CPT I); Sus scrofa [Nicot 2001]
- kidney (cortex and medulla, L-CPT I and CPT II); Rattus norvegicus [Brown 1997]
- kidney (high level of mRNA); Ovis aries [Price 2003]
- L6E9 cell (muscle cell line); Rattus norvegicus [Bentebibel 2006]
- leaf (CPT I and CPT II); Pisum sativum [Masterson 2000]
- liver; Bos taurus, Rattus norvegicus, Ovis aries, Gallus gallus, Cavia porcellus, Homo sapiens, Mus musculus, Platyrrhini, Sus scrofa, Felis catus, Oncorhynchus mykiss, Megalobrama amblycephala, Myxocyprinus asiaticus [Derrick 1986, Sekas 1992, Ramsay 1988, Ramsay 1987, Miyazawa 1983, Brindle 1985a, Ishii 1985, Murthy 1987, Murthy 1990a, Halperin 1979, Hoppel 1982, Kolodziej 1990, Woeltje 1990a, Ghadiminejad 1990, Gavino 1991, Woldegiorgis 1992, Ghadiminejad 1989, Murthy 1990b, Ishii 1987, Gandour 1988, Kashfi 1991, Brindle 1985b, Brady 1987, Cook 1984, Brosnan 1973]
- liver; further papers [Pande 1986, Stephens 1983, McCormick 1983a, McCormick 1983b, Bergstrom 1980, Finocchiaro 1990, Declercq 1987, Woeltje 1990b, Lund 1987, Kopec 1973, Woldegiorgis 1985, Singh 1995, Brown 1997, Eaton 2001, Abo-Hashema 2001, Broadway 2003, Price 2003, Napal 2003, Morillas 2003, Kerner 2004, Bonnefont 2004, Bentebibel 2006, Lyvers Peffer 2007, Lin 2005, Ratheiser 1991]
- liver; further papers [Stefanovic-Racic 2008, Morash 2008, Sadana 2007, Matsuo 2010, Rufer 2009, Morash 2009, Zammit 2008, Xi 2008, Lee 2011, Hostetler 2011, Lu 2016, Liu 2014, Console 2014]
- liver (CPT I); Rattus norvegicus, Sus scrofa [Kashfi 1994, De Vries 1997, Nicot 2001, McGarry 2000]
- liver (CPT II); Rattus norvegicus, Bos taurus [Johnson 1995, De Vries 1997, Nic a'Bhaird 1998]
- liver (CPT1A); Mus musculus, Homo sapiens [Shin 2006]
- liver (L-CPT I); Rattus norvegicus, Sus scrofa [Weis 1994, Brown 1997, Prip-Buus 1998, Jackson 2000, Nicot 2001, McGarry 2000]
- liver (L-CPT1 isozyme); Rattus norvegicus [Doh 2005]
- liver (M-CPT I); Rattus norvegicus, Sus scrofa [Jackson 2000, Nicot 2001, McGarry 2000]
- liver (activity is low at birth, increases by 100% during the suckling period and declines after weaning to adult levels); Canis lupus familiaris [Lin 2003]
- liver (high level of mRNA); Ovis aries [Price 2003]
- liver (highest activity in liver and heart); Tachysurus fulvidraco [Zheng 2013]
- liver (highest mRNA expression level); Larimichthys crocea [Wang 2019]
- liver (isozyme CPT1A); Homo sapiens [Lopez-Vinas 2007]
- liver (isozyme L-CPT I); Rattus norvegicus [Bentebibel 2006]
- liver (isozyme L-CPT-1); Homo sapiens, Rattus norvegicus [Kuhajda 2007]
- lung; Ovis aries [Price 2003]
- lung (low content L-CPT I and CPT II); Rattus norvegicus [Brown 1997]
- lymphocyte; Homo sapiens [Bonnefont 2004]
- mammary gland (lactating, high level of mRNA); Ovis aries [Price 2003]
- mammary gland (non-lactating, high level of mRNA); Ovis aries [Price 2003]
- MDA-MB-157 cell; Homo sapiens [Menezes dos Reis 2019]
- MDA-MB-231 cell; Homo sapiens [Guan 2019]
- MDA-MB-453 cell; Homo sapiens [Menezes dos Reis 2019]
- MDA-MB-468 cell; Homo sapiens [Menezes dos Reis 2019]
- mesenteric adipose tissue; Tachysurus fulvidraco [Zheng 2013]

References:
[Fiol 1984] Fiol, C.J.; Bieber, L.L. Sigmoid kinetics of purified beef heart mitochondrial carnitine palmitoyltransferase. Effect of pH and malonyl-CoA (1984), J. Biol. Chem., 259, 13084-13088.
[Derrick 1986] Derrick, J.P.; Tubbs, P.K.; Ramsay, R.R. Purification and properties of an easily solubilized L-carnitine palmitoyltransferase from beef liver mitochondria (1986), Biochem. Soc. Trans., 14, 698.
[Sekas 1992] Sekas, G.; Paul, H.S. Inhibition of carnitine acyltransferase activities by bile acids in rat liver peroxisomes (1992), Biochim. Biophys. Acta, 1125, 396-402.
[Clarke 1981] Clarke, P.R.H.; Bieber, L.L. Isolation and purification of mitochondrial carnitine octanoyltransferase activities from beef heart (1981), J. Biol. Chem., 256, 9861-9868.
[Ramsay 1988] Ramsay, R.R. The soluble carnitine palmitoyltransferase from bovine liver. A comparison with the enzymes from peroxisomes and from the mitochondrial inner membrane (1988), Biochem. J., 249, 239-245.
[Ramsay 1987] Ramsay, R.R.; Derrick, J.P.; Friend, A.S.; Tubbs, P.K. Purification and properties of the soluble carnitine palmitoyltransferase from bovine liver mitochondria (1987), Biochem. J., 244, 271-278.
[Miyazawa 1983] Miyazawa, S.; Ozaka, H.; Osumi, T.; Hashiomoto, T. Purification and properties of carnitine octanoyltransferase and carnitine palmitoyltransferase from rat liver (1983), J. Biochem., 94, 529-542.
[Fiol 1988] Fiol, C.J.; Bieber, L.L. Effects of octylglucoside and Triton X-100 on the kinetics and specificity of carnitine palmitoyltransferase (1988), Lipids, 23, 120-125.
[Lee 1983] Lee, C.W.; Tan, C.H. Hexokinase and carnitine palmitoyltransferase activities in flight muscles of grashopper Valanga nigricornis (Burm.) (1983), Comp. Biochem. Physiol. B, 74, 791-792.
[Brindle 1985a] Brindle, N.P.J.; Zammit, V.A.; Pogson, C.I. Inhibition of sheep liver carnitine palmitoyltransferase by methylmalonyl-CoA (1985), Biochem. Soc. Trans., 13, 880-881.
[Ishii 1985] Ishii, S.; Ishii, H.; Suga, T. The presence of peroxisomal carnitine palmitoyltransferase in chick embryo liver (1985), J. Biochem., 98, 747-755.
[Murthy 1987] Murthy, M.S.R.; Pande, S.V. Some differences in the properties of carnitine palmitoyltransferase activities of the mitochondrial outer and inner membranes (1987), Biochem. J., 248, 727-733.
[Murthy 1990a] Murthy, M.S.R.; Pande, S.V. Characterization of a solubilized malonyl-CoA-sensitive carnitine palmitoyltransferase from the mitochondrial outer membrane as a protein distinct from the malonyl-CoA-insensitive carnitine palmitoyltransferase of the inner membrane (1990), Biochem. J., 268, 599-604.
[Halperin 1979] Halperin, M.L.; Pande, S.V. Fatty acyl group transport into mitochondria: carnitine palmitoyl transferases EC 2.3.1.23 and the carnitine-acylcarnitine translocase (1979), Methods Enzymol., 56, 368-378.
[Hoppel 1982] Hoppel, C.L. Carnitine and carnitine palmitoyltransferase in fatty acid oxidation and ketosis (1982), Fed. Proc., 41, 2853-2857.
[Kolodziej 1990] Kolodziej, M.P.; Zammit, V.A. Sensitivity of inhibition of rat liver mitochondrial outer-membrane carnitine palmitoyltransferase by malonyl-CoA to chemical- and temperature-induced changes in membrane fluidity (1990), Biochem. J., 272, 421-425.
[Woeltje 1990a] Woeltje, K.F.; Esser, V.; Weis, B.C.; Sen, A.; Cox, W.F.; McPaul, M.J.; Slaughter, C.A.; Foster, D.W.; McGarry, J.D. Cloning, sequencing, and expression of a cDNA encoding rat liver mitochondrial carnitine palmitoyltransferase II (1990), J. Biol. Chem., 265, 10720-10725.
[Chung 1992] Chung, C.H.; Woldegiorgis, G.; Dai, G.; Shrago, E.; Bieber, L.L. Conferral of malonyl coenzyme A sensitivity to purified rat heart mitochondrial carnitine palmitoyltransferase (1992), Biochemistry, 31, 9777-9783.
[Kerner 1990] Kerner, J.; Bieber, L. Isolation of a malonyl-CoA-sensitive CPT/beta-oxidation enzyme complex from heart mitochondria (1990), Biochemistry, 29, 4326-4334.
[Ghadiminejad 1990] Ghadiminejad, I.; Saggerson, E.D. Carnitine palmitoyltransferase (CPT2) from liver mitochondrial inner membrane becomes inhibitable by malonyl-CoA if reconstituted with outer membrane malonyl-CoA binding protein (1990), FEBS Lett., 269, 406-408.
[Gavino 1991] Gavino, G.R.; Gavino, V.C. Rat liver outer mitochondrial carnitine palmitoyltransferase activity towards long-chain polyunsaturated fatty acids and their CoA esters (1991), Lipids, 26, 266-270.
[Woldegiorgis 1992] Woldegiorgis, G.; Fibich, B.; Contreras, L.; Shrago, E. Restoration of malonyl-CoA sensitivity of soluble rat liver mitochondria carnitine palmitoyltransferase by reconstitution with a partially purified malonyl-CoA binding protein (1992), Arch. Biochem. Biophys., 295, 348-351.
[Ghadiminejad 1989] Ghadiminejad, I.; Saggerson, D. A simple method for the purification of carnitine palmitoyl transferase 2 from rat liver (1989), Biochem. Soc. Trans., 17, 348-349.
[Murthy 1990b] Murthy, M.S.R.; Ramsay, R.R.; Pande, S.V. Carnitine analogues and carnitine palmitoyltransferases (1990), Biochem. Soc. Trans., 18, 604-605.
[Ishii 1987] Ishii, S.; Ishii, H.; Watanabe, T.; Suga, T. Purification and properties of peroxisomal carnitine palmitoyltransferase in chick embryo liver (1987), Biochim. Biophys. Acta, 924, 530-542.
[Gandour 1988] Gandour, R.D.; Colucci, W.J.; Stelly, T.C.; Brady, P.S.; Brady, L.J. Hemipalmitoylcarnitinium, a strong competitive inhibitor of purified hepatic carnitine palmitoyltransferase (1988), Arch. Biochem. Biophys., 267, 515-520.
[Kashfi 1991] Kashfi, K.; Cook, G.A. Malonyl-CoA inhibits proteolysis of carnitine palmitoyltransferase (1991), Biochem. Biophys. Res. Commun., 178, 600-605.
[Brindle 1985b] Brindle, N.P.J.; Zammit, V.A.; Pogson, C.I. Regulation of carnitine palmitoyltransferase activity by malonyl-CoA in mitochondria from sheep liver, a tissue with a low capacity for fatty acid synthesis (1985), Biochem. J., 232, 177-182.
[Brady 1987] Brady, P.S.; Dunker, A.K.; Brady, L.J. Characterization of hepatic carnitine palmitoyltransferase. Use of bromoacyl derivatives and antibodies (1987), Biochem. J., 241, 751-757.
[Cook 1984] Cook, G.A. Differences in the sensitivity of carnitine palmitoyltransferase to inhibition by malonyl-CoA are due to differences in Ki values (1984), J. Biol. Chem., 259, 12030-12033.
[Brosnan 1973] Brosnan, J.T.; Kopec, B.; Fritz, I.B. The localization of carnitine palmitoyltransferase on the inner membrane of bovine liver mitochondria (1973), J. Biol. Chem., 248, 4075-4082.
[Paulson 1984] Paulson, D.J.; Ward, K.M.; Shug, A.L. Malonyl CoA inhibition of carnitine palmityltransferase in rat heart mitochondria (1984), FEBS Lett., 176, 381-384.
[Pande 1986] Pande, S.V.; Murthy, M.S.R.; Noel, H. Differential effects of phosphatidylcholine and cardiolipin on carnitine palmitoyltransferase activity (1986), Biochim. Biophys. Acta, 877, 223-230.
[Saggerson 1982] Saggerson, E.D.; Carpenter, C.A. Sensitivity of brown-adipose-tissue carnitine palmitoyltransferase to inhibition by malonyl-CoA (1982), Biochem. J., 204, 373-375.
[Stephens 1983] Stephens, T.W.; Cook, G.A.; Harris, R.A. Effect of pH on malonyl-CoA inhibition of carnitine palmitoyltransferase I (1983), Biochem. J., 212, 521-524.
[McCormick 1983a] McCormick, K.; Notar-Francesco, V.J. Importance of albumin binding in the assay for carnitine palmitoyltransferase (1983), Biochem. J., 216, 495-498.
[McCormick 1983b] McCormick, K.; Notar-Francesco, V.J.; Sriwatanakul, K. Inhibition by acetyl-CoA of hepatic carnitine acyltransferase and fatty acid oxidation (1983), Biochem. J., 216, 499-502.
[Bergstrom 1980] Bergstrom, J.D.; Reitz, R.C. Studies on carnitine palmitoyl transferase: the similar nature of CPTi (inner form) and CPTo (outer form) (1980), Arch. Biochem. Biophys., 204, 71-79.
[Finocchiaro 1990] Finocchiaro, G.; Colombo, I.; DiDonato, S. Purification, characterization and partial amino acid sequences of carnitine palmitoyl-transferase from human liver (1990), FEBS Lett., 274, 163-166.
[Declercq 1987] Declercq, P.E.; Falck, J.R.; Kuwajima, M.; Tyminski, H.; Foster, D.W.; McGarry, J.D. Characterization of the mitochondrial carnitine palmitoyltransferase enzyme system. I. Use of inhibitors (1987), J. Biol. Chem., 262, 9812-9821.
[Woeltje 1990b] Woeltje, K.F.; Esser, V.; Weis, B.C.; Cox, W.F.; Schroeder, J.G.; Liao, S.L.; Foster, D.W.; McGarry, J.D. Inter-tissue and inter-species characteristics of the mitochondrial carnitine palmitoyltransferase enzyme system (1990), J. Biol. Chem., 265, 10714-10719.
[Lund 1987] Lund, H. Carnitine palmitoyltransferase: characterization of a labile detergent-extracted malonyl-CoA-sensitive enzyme from rat liver mitochondria (1987), Biochim. Biophys. Acta, 918, 67-75.
[Kopec 1973] Kopec, B.; Fritz, I.B. Comparison of properties of carnitine palmitoyltransferase I with those of carnitine palmitoyltransferase II, and preparation of antibodies to carnitine palmitoyltransferases (1973), J. Biol. Chem., 248, 4069-4074.
[Woldegiorgis 1985] Woldegiorgis, G.; Bremer, J.; Shrago, E. Substrate inhibition of carnitine palmitoyltransferase by palmitoyl-CoA and activation by phospholipids and proteins (1985), Biochim. Biophys. Acta, 837, 135-140.
[Weis 1994] Weis, B.C.; Cowan, A.T.; Brown, N.; Foster, D.W.; McGarry, J.D. Use of a selective inhibitor of liver carnitine palmitoyltransferase I (CPT I) allows quantification of its contribution to total CPT I activity in rat heart. Evidence that the dominant cardiac CPT I isoform is identical to the skeletal muscle enzyme (1994), J. Biol. Chem., 269, 26443-26448.
[Kashfi 1994] Kashfi, K.; Mynatt, R.L.; Cook, G.A. Hepatic carnitine palmitoyltransferase-I has two independent inhibitory binding sites for regulation of fatty acid oxidation (1994), Biochim. Biophys. Acta, 1212, 245-252.
[Singh 1995] Singh, H.; Poulos, A. Substrate specificity of rat liver mitochondrial carnitine palmitoyl transferase I: evidence against alpha-oxidation of phytanic acid in rat liver mitochondria (1995), FEBS Lett., 359, 179-183.
[Johnson 1995] Johnson, T.M.; Mann, W.R.; Dragland, C.J.; Anderson, R.C.; Nemecek, G.M.; Bell, P.A. Over-expression and characterization of active recombinant rat liver carnitine palmitoyltransferase II using baculovirus (1995), Biochem. J., 309, 689-693.
[Zhu 1997] Zhu, H.; Shi, J.; Cregg, J.M.; Woldegiorgis, G. Reconstitution of highly expressed human heart muscle carnitine palmitoyltransferase I (1997), Biochem. Biophys. Res. Commun., 239, 498-502.
[De Vries 1997] De Vries, Y.; Arvidson, D.N.; Waterham, H.R.; Cregg, J.M.; Woldegiorgis, G. Functional characterization of mitochondrial carnitine palmitoyltransferases I and II expressed in the yeast Pichia pastoris (1997), Biochemistry, 36, 5285-5292.
[Brown 1997] Brown, N.F.; Hill, J.K.; Esser, V.; Kirkland, J.L.; Corkey, B.E.; Foster, D.W.; McGarry, J.D. Mouse white adipocytes and 3T3-L1 cells display an anomalous pattern of carnitine palmitoyltransferase (CPT) I isoform expression during differentiation. Inter-tissue and inter-species expression of CPT I and CPT II enzymes (1997), Biochem. J., 327, 225-231.
[Nic a'Bhaird 1998] Nic a'Bhaird, N.; Yankovskaya, V.; Ramsay, R.R. Active sites residues of beef liver carnitine octanoyltransferase (COT) and carnitine palmitoyltransferase (CPT-II) (1998), Biochem. J., 330, 1029-1036.
[Prip-Buus 1998] Prip-Buus, C.; Cohen, I.; Kohl, C.; Esser, V.; McGarry, J.D.; Girard, J. Topological and functional analysis of the rat liver carnitine palmitoyltransferase 1 expressed in Saccharomyces cerevisiae (1998), FEBS Lett., 429, 173-178.
[Jackson 2000] Jackson, V.N.; Cameron, J.M.; Fraser, F.; Zammit, V.A.; Price, N.T. Use of six chimeric proteins to investigate the role of intramolecular interactions in determining the kinetics of carnitine palmitoyltransferase I isoforms (2000), J. Biol. Chem., 275, 19560-19566.
[Masterson 2000] Masterson, C.; Wood, C. Carnitine palmitoyltransferases in pea leaf chloroplasts: partial purification, location, and properties (2000), Can. J. Bot., 78, 328-335.
[Eaton 2001] Eaton, S.; Fukumoto, K.; Paladio Duran, N.; Pierro, A.; Spitz, L.; Quant, P.A.; Bartlett, K. Carnitine palmitoyl transferase I and the control of myocardial beta-oxidation flux (2001), Biochem. Soc. Trans., 29, 245-250.
[Nicot 2001] Nicot, C.; Hegardt, F.G.; Woldegiorgis, G.; Haro, D.; Marrero, P.F. Pig liver carnitine palmitoyltransferase I, with low Km for carnitine and high sensitivity to malonyl-CoA inhibition, is a natural chimera of rat liver and muscle enzymes (2001), Biochemistry, 40, 2260-2266.
[Abo-Hashema 2001] Abo-Hashema, K.A.H.; Cake, M.H.; Lukas, M.A.; Knudsen, J. The interaction of acyl-CoA with acyl-CoA binding protein and carnitine palmitoyltransferase I (2001), Int. J. Biochem. Cell Biol., 33, 807-815.
[McGarry 2000] McGarry, J.D.; Brown, N.F. Reconstitution of purified, active and malonyl-CoA-sensitive rat liver carnitine palmitoyltransferase I: relationship between membrane environment and malonyl-CoA sensitivity (2000), Biochem. J., 349, 179-187.
[Bieber 1986] Bieber, L.L.; Fiol, C. Purification and assay of carnitine acyltransferases (1986), Methods Enzymol., 123, 276-284.
[Zhu 2003] Zhu, H.; Shi, J.; Treber, M.; Dai, J.; Arvidson, D.N.; Woldegiorgis, G. Substitution of glutamate-3, valine-19, leucine-23, and serine-24 with alanine in the N-terminal region of human heart muscle carnitine palmitoyltransferase I abolishes malonyl CoA inhibition and binding (2003), Arch. Biochem. Biophys., 413, 67-74.
[Dai 2003] Dai, J.; Zhu, H.; Woldegiorgis, G. Leucine-764 near the extreme C-terminal end of carnitine palmitoyltransferase I is important for activity (2003), Biochem. Biophys. Res. Commun., 301, 758-763.
[Broadway 2003] Broadway, N.M.; Pease, R.J.; Birdsey, G.; Shayeghi, M.; Turner, N.A.; David Saggerson, E. The liver isoform of carnitine palmitoyltransferase 1 is not targeted to the endoplasmic reticulum (2003), Biochem. J., 370, 223-231.
[Price 2003] Price, N.T.; Jackson, V.N.; van der Leij, F.R.; Cameron, J.M.; Travers, M.T.; Bartelds, B.; Huijkman, N.C.; Zammit, V.A. Cloning and expression of the liver and muscle isoforms of ovine carnitine palmitoyltransferase 1: residues within the N-terminus of the muscle isoform influence the kinetic properties of the enzyme (2003), Biochem. J., 372, 871-879.
[Napal 2003] Napal, L.; Dai, J.; Treber, M.; Haro, D.; Marrero, P.F.; Woldegiorgis, G. A single amino acid change (substitution of the conserved Glu-590 with alanine) in the C-terminal domain of rat liver carnitine palmitoyltransferase I increases its malonyl-CoA sensitivity close to that observed with the muscle isoform of the enzyme (2003), J. Biol. Chem., 278, 34084-34089.
[Morillas 2003] Morillas, M.; Gomez-Puertas, P.; Bentebibel, A.; Selles, E.; Casals, N.; Valencia, A.; Hegardt, F.G.; Asins, G.; Serra, D. Identification of conserved amino acid residues in rat liver carnitine palmitoyltransferase I critical for malonyl-CoA inhibition (2003), J. Biol. Chem., 278, 9058-9063.
[Kerner 2004] Kerner, J.; Distler, A.M.; Minkler, P.; Parland, W.; Peterman, S.M.; Hoppel, C.L. Phosphorylation of rat liver mitochondrial carnitine palmitoyltransferase-I: effect on the kinetic properties of the enzyme (2004), J. Biol. Chem., 279, 41104-41113.
[Lin 2003] Lin, X.; Odle, J. Changes in kinetics of carnitine palmitoyltransferase in liver and skeletal muscle of dogs (Canis familiaris) throughout growth and development (2003), J. Nutr., 133, 1113-1119.
[Bonnefont 2004] Bonnefont, J.P.; Djouadi, F.; Prip-Buus, C.; Gobin, S.; Munnich, A.; Bastin, J. Carnitine palmitoyltransferases 1 and 2: biochemical, molecular and medical aspects (2004), Mol. Aspects Med., 25, 495-520.
[Bentebibel 2006] Bentebibel, A.; Sebastian, D.; Herrero, L.; Lopez-Vinas, E.; Serra, D.; Asins, G.; Gomez-Puertas, P.; Hegardt, F.G. Novel effect of C75 on carnitine palmitoyltransferase I activity and palmitate oxidation (2006), Biochemistry, 45, 4339-4350.
[Tamaoki 2002] Tamaoki, Y.; Kimura, M.; Hasegawa, Y.; Iga, M.; Inoue, M.; Yamaguchi, S. A survey of Japanese patients with mitochondrial fatty acid beta-oxidation and related disorders as detected from 1985 to 2000 (2002), Brain Dev., 24, 675-680.
[Kuhajda 2007] Kuhajda, F.P.; Ronnett, G.V. Modulation of carnitine palmitoyltransferase-1 for the treatment of obesity (2007), Curr. Opin. Investig. Drugs, 8, 312-317.
[Shin 2006] Shin, E.S.; Cho, S.Y.; Lee, E.H.; Lee, S.J.; Chang, I.S.; Lee, T.R. Positive regulation of hepatic carnitine palmitoyl transferase 1A (CPT1A) activities by soy isoflavones and L-carnitine (2006), Eur. J. Nutr., 45, 159-164.
[Liu 2005] Liu, H.; Zheng, G.; Treber, M.; Dai, J.; Woldegiorgis, G. Cysteine-scanning mutagenesis of muscle carnitine palmitoyltransferase I reveals a single cysteine residue (Cys-305) is important for catalysis (2005), J. Biol. Chem., 280, 4524-4531.
[Lopez-Vinas 2007] Lopez-Vinas, E.; Bentebibel, A.; Gurunathan, C.; Morillas, M.; de Arriaga, D.; Serra, D.; Asins, G.; Hegardt, F.G.; Gomez-Puertas, P. Definition by functional and structural analysis of two malonyl-CoA sites in carnitine palmitoyltransferase 1A (2007), J. Biol. Chem., 282, 18212-18224.
[Lyvers Peffer 2007] Lyvers Peffer, P.; Lin, X.; Jacobi, S.K.; Gatlin, L.A.; Woodworth, J.; Odle, J. Ontogeny of carnitine palmitoyltransferase I activity, carnitine-Km, and mRNA abundance in pigs throughout growth and development (2007), J. Nutr., 137, 898-903.
[Lin 2005] Lin, X.; House, R.; Odle, J. Ontogeny and kinetics of carnitine palmitoyltransferase in liver and skeletal muscle of the domestic felid (Felis domestica) (2005), J. Nutr. Biochem., 16, 331-338.
[Doh 2005] Doh, K.O.; Kim, Y.W.; Park, S.Y.; Lee, S.K.; Park, J.S.; Kim, J.Y. Interrelation between long-chain fatty acid oxidation rate and carnitine palmitoyltransferase 1 activity with different isoforms in rat tissues (2005), Life Sci., 77, 435-443.
[Ratheiser 1991] Ratheiser, K.; Schneeweiss, B.; Waldhaeusl, W.; Fasching, P.; Korn, A Nowotny, P.; Rohac, M.; Wolf, H.P.O.: Inhibition by etomoxir of carnitine palmitoyltransferase I reduces hepatic glucose production and plasma lipids in non-insulin-dependent diabetes mellitus (1991), Metabolism, 40, 1185-1190.
[Wolfgang 2006] Wolfgang, M.J.; Kurama, T.; Dai, Y.; Suwa, A.; Asaumi, M.; Matsumoto, S.; Cha, S.H.; Shimokawa, T.; Lane, M.D. The brain-specific carnitine palmitoyltransferase-1c regulates energy homeostasis (2006), Proc. Natl. Acad. Sci. USA, 103, 7282-7287.
[Stefanovic-Racic 2008] Stefanovic-Racic, M.; Perdomo, G.; Mantell, B.S.; Sipula, I.J.; Brown, N.F.; ODoherty, R.M. A moderate increase in carnitine palmitoyltransferase 1a activity is sufficient to substantially reduce hepatic triglyceride levels (2008), Am. J. Physiol. Endocrinol. Metab., 294, E969-E977.
[Morash 2008] Morash, A.J.; Kajimura, M.; McClelland, G.B. Intertissue regulation of carnitine palmitoyltransferase I (CPTI): mitochondrial membrane properties and gene expression in rainbow trout (Oncorhynchus mykiss) (2008), Biochim. Biophys. Acta, 1778, 1382-1389.
[Sorokina 2007] Sorokina, N.; ODonnell, J.M.; McKinney, R.D.; Pound, K.M.; Woldegiorgis, G.; LaNoue, K.F.; Ballal, K.; Taegtmeyer, H.; Buttrick, P.M.; Lewandowski, E.D. Recruitment of compensatory pathways to sustain oxidative flux with reduced carnitine palmitoyltransferase I activity characterizes inefficiency in energy metabolism in hypertrophied hearts (2007), Circulation, 115, 2033-2041.
[Sierra 2008] Sierra, A.Y.; Gratacos, E.; Carrasco, P.; Clotet, J.; Urena, J.; Serra, D.; Asins, G.; Hegardt, F.G.; Casals, N. CPT1c is localized in endoplasmic reticulum of neurons and has carnitine palmitoyltransferase activity (2008), J. Biol. Chem., 283, 6878-6885.
[Kuroda 2007] Kuroda, T.; Hirota, H.; Fujio, Y.; Sugiyama, S.; Masaki, M.; Hiramoto, Y.; Shioyama, W.; Okamoto, K.; Hori, M.; Yamauchi-Takihara, K. Carbacyclin induces carnitine palmitoyltransferase-1 in cardiomyocytes via peroxisome proliferator-activated receptor (PPAR) delta independent of the IP receptor signaling pathway (2007), J. Mol. Cell. Cardiol., 43, 54-62.
[Sadana 2007] Sadana, P.; Zhang, Y.; Song, S.; Cook, G.A.; Elam, M.B.; Park, E.A. Regulation of carnitine palmitoyltransferase I (CPT-Ialpha) gene expression by the peroxisome proliferator activated receptor gamma coactivator (PGC-1) isoforms (2007), Mol. Cell. Endocrinol., 267, 6-16.
[Yamazaki 2008] Yamazaki, N.; Matsuo, T.; Kurata, M.; Suzuki, M.; Fujiwaki, T.; Yamaguchi, S.; Terada, H.; Shinohara, Y. Substitutions of three amino acids in human heart/muscle type carnitine palmitoyltransferase I caused by single nucleotide polymorphisms (2008), Biochem. Genet., 46, 54-63.
[Matsuo 2010] Matsuo, T.; Yamamoto, A.; Yamamoto, T.; Otsuki, K.; Yamazaki, N.; Kataoka, M.; Terada, H.; Shinohara, Y. Replacement of C305 in Heart/Muscle-Type Isozyme of Human Carnitine Palmitoyltransferase I with Aspartic Acid and Other Amino Acids (2010), Biochem. Genet., 48, 193-201.
[Rufer 2009] Rufer, A.C.; Thoma, R.; Hennig, M. Structural insight into function and regulation of carnitine palmitoyltransferase (2009), Cell. Mol. Life Sci., 66, 2489-2501.
[Morash 2009] Morash, A.J.; Bureau, D.P.; McClelland, G.B. Effects of dietary fatty acid composition on the regulation of carnitine palmitoyltransferase (CPT) I in rainbow trout (Oncorhynchus mykiss) (2009), Comp. Biochem. Physiol. B, 152, 85-93.
[Zammit 2008] Zammit, V. Carnitine palmitoyltransferase 1: central to cell function (2008), IUBMB Life, 60, 347-354.
[Price 2010] Price, N.T.; Jackson, V.N.; Muller, J.; Moffat, K.; Borthwick, K.L.; Orton, T.; Zammit, V.A. Alternative exon usage in the single carnitine palmitoyltransferase 1 (CPT 1) gene of drosophila generates functional diversity in the kinetic properties of the enzyme. Differential expression of alternatively spliced variants in drosophila tissues (2010), J. Biol. Chem., 285, 7857-7865.
[Wolfgang 2008] Wolfgang, M.J.; Cha, S.H.; Millington, D.S.; Cline, G.; Shulman, G.I.; Suwa, A.; Asaumi, M.; Kurama, T.; Shimokawa, T.; Lane, M.D. Brain-specific carnitine palmitoyl-transferase-1c: role in CNS fatty acid metabolism, food intake, and body weight (2008), J. Neurochem., 105, 1550-1559.
[Xi 2008] Xi, L.; Brown, K.; Woodworth, J.; Shim, K.; Johnson, B.; Odle, J. Maternal dietary L-carnitine supplementation influences fetal carnitine status and stimulates carnitine palmitoyltransferase and pyruvate dehydrogenase complex activities in swine (2008), J. Nutr., 138, 2356-2362.
[Sharma 2010] Sharma, V.; Abraham, T.; So, A.; Allard, M.; McNeill, J. Functional effects of protein kinases and peroxynitrite on cardiac carnitine palmitoyltransferase-1 in isolated mitochondria (2010), Mol. Cell. Biochem., 337, 223-237.
[Greenberg 2009] Greenberg, C.R.; Dilling, L.A.; Thompson, G.R.; Seargeant, L.E.; Haworth, J.C.; Phillips, S.; Chan, A.; Vallance, H.D.; Waters, P.J.; Sinclair, G.; Lillquist, Y.; Wanders, R.J.; Olpin, S.E. The paradox of the carnitine palmitoyltransferase type Ia P479L variant in Canadian Aboriginal populations (2009), Mol. Genet. Metab., 96, 201-207.
[Zaugg 2011] Zaugg, K.; Yao, Y.; Reilly, P.T.; Kannan, K.; Kiarash, R.; Mason, J.; Huang, P.; Sawyer, S.K.; Fuerth, B.; Faubert, B.; Kalliomaeki, T.; Elia, A.; Luo, X.; Nadeem, V.; Bungard, D.; Yalavarthi, S.; Growney, J.D.; Wakeham, A.; Moolani, Y.; Silvester, J.; Ten, A.Y.; Bakker, W.; Tsuchihara, K.; Berger, S.L.; H, H.i. Carnitine palmitoyltransferase 1C promotes cell survival and tumor growth under conditions of metabolic stress (2011), Genes Dev., 25, 1041-1051.
[Lee 2011] Lee, K.; Kerner, J.; Hoppel, C.L. Mitochondrial carnitine palmitoyltransferase 1a (CPT1a) is part of an outer membrane fatty acid transfer complex (2011), J. Biol. Chem., 286, 25655-25662.
[Price 2011] Price, E.R.; Staples, J.F.; Milligan, C.L.; Guglielmo, C.G. Carnitine palmitoyl transferase activity and whole muscle oxidation rates vary with fatty acid substrate in avian flight muscles (2011), J. Comp. Physiol. B, 181, 565-573.
[Hostetler 2011] Hostetler, H.A.; Lupas, D.; Tan, Y.; Dai, J.; Kelzer, M.S.; Martin, G.G.; Woldegiorgis, G.; Kier, A.B.; Schroeder, F. Acyl-CoA binding proteins interact with the acyl-CoA binding domain of mitochondrial carnitine palmitoyl transferase I (2011), Mol. Cell. Biochem., 355, 135-148.
[Hada 2012] Hada, T.; Kato, Y.; Obana, E.; Yamamoto, A.; Yamazaki, N.; Hashimoto, M.; Yamamoto, T.; Shinohara, Y. Comparison of two expression systems using COS7 cells and yeast cells for expression of heart/muscle-type carnitine palmitoyltransferase 1 (2012), Protein Expr. Purif., 82, 192-196.
[Lu 2016] Lu, K.L.; Zhang, D.D.; Wang, L.N.; Xu, W.N.; Liu, W.B. Molecular characterization of carnitine palmitoyltransferase IA in Megalobrama amblycephala and effects on its expression of feeding status and dietary lipid and berberine (2016), Comp. Biochem. Physiol. B, 191, 20-25.
[Violante 2013b] Violante, S.; Ijlst, L.; Te Brinke, H.; Tavares de Almeida, I.; Wanders, R.J.; Ventura, F.V.; Houten, S.M. Carnitine palmitoyltransferase 2 and carnitine/acylcarnitine translocase are involved in the mitochondrial synthesis and export of acylcarnitines (2013), FASEB J., 27, 2039-2044.
[Hu 2015] Hu, W.; Luo, Z.; Mai, K.S.; Liu, C.X.; Zheng, J.L. Ontogeny and kinetics of carnitine palmitoyltransferase I in hepatopancreas and skeletal muscle of grass carp (Ctenopharyngodon idella) (2015), Fish Physiol. Biochem., 41, 1393-1401.
[Setoyama 2013] Setoyama, D.; Fujimura, Y.; Miura, D. Metabolomics reveals that carnitine palmitoyltransferase-1 is a novel target for oxidative inactivation in human cells (2013), Genes Cells, 18, 1107-1119.
[Zheng 2013] Zheng, J.; Luo, Z.; Zhu, Q.; Chen, Q.; Gong, Y. Molecular characterization, Tissue distribution and kinetic analysis of carnitine palmitoyltransferase I in juvenile yellow catfish Pelteobagrus fulvidraco (2013), Genomics, 101, 195-203.
[Liu 2014] Liu, C.X.; Luo, Z.; Hu, W.; Tan, X.Y.; Zheng, J.L.; Chen, Q.L.; Zhu, Q.L. Kinetics of carnitine palmitoyltransferase I (CPT I) in Chinese sucker (Myxocyprinus asiaticus) change with its development (2014), Lipids, 49, 173-181.
[Console 2014] Console, L.; Giangregorio, N.; Indiveri, C.; Tonazzi, A. Carnitine/acylcarnitine translocase and carnitine palmitoyltransferase 2 form a complex in the inner mitochondrial membrane (2014), Mol. Cell. Biochem., 394, 307-314.
[Pucci 2016] Pucci, S.; Zonetti, M.J.; Fisco, T.; Polidoro, C.; Bocchinfuso, G.; Palleschi, A.; Novelli, G.; Spagnoli, L.G.; Mazzarelli, P. Carnitine palmitoyl transferase-1A (CPT1A): a new tumor specific target in human breast cancer (2016), Oncotarget, 12, 19982-19996.
[Yao 2015] Yao, M.; Cai, M.; Yao, D.; Xu, X.; Yang, R.; Li, Y.; Zhang, Y.; Kido, H.; Yao, D. Abbreviated half-lives and impaired fuel utilization in carnitine palmitoyltransferase II variant fibroblasts (2015), PLoS ONE, 10, e0119936.
[Wang 2019] Wang, C.C.; Si, L.F.; Li, W.Y.; Zheng, J.L. A functional gene encoding carnitine palmitoyltransferase 1 and its transcriptional and kinetic regulation during fasting in large yellow croaker (2019), Comp. Biochem. Physiol. B, 231, 26-33 .
[Menezes dos Reis 2019] Menezes dos Reis, L.; Adamoski, D.; Ornitz Oliveira Souza, R.; Rodrigues Ascencao, C.F.; Sousa de Oliveira, K.R.; Correa-da-Silva, F.; Malta de Sa Patroni, F.; Meira Dias, M.; Consonni, S.R.; Mendes de Moraes-Vieira, P.M.; Silber, A.M.; Dias, S.M.G. Dual inhibition of glutaminase and carnitine palmitoyltransferase decreases growth and migration of glutaminase inhibition-resistant triple-negative breast cancer cells (2019), J. Biol. Chem., 294, 9342-9357 .
[Guan 2019] Guan, L.; Chen, Y.; Wang, Y.; Zhang, H.; Fan, S.; Gao, Y.; Jiao, T.; Fu, K.; Sun, J.; Yu, A.; Huang, M.; Bi, H. Effects of carnitine palmitoyltransferases on cancer cellular senescence (2019), J. Cell. Physiol., 234, 1707-1719 .
[Jernberg 2017] Jernberg, J.N.; Bowman, C.E.; Wolfgang, M.J.; Scafidi, S. Developmental regulation and localization of carnitine palmitoyltransferases (CPTs) in rat brain (2017), J. Neurochem., 142, 407-419 .
[Lee 2020] Lee, J.; Hyon, J.; Min, J.; Huh, Y.; Kim, H.; Lee, H.; Yun, S.; Choi, C.; Jeong Ha, S.; Park, J.; Chung, Y.; Jeong, H.; Ha, S.; Jung, S.; Kim, Y.; Han, E. Mitochondrial carnitine palmitoyltransferase 2 is involved in Nepsilon-(carboxymethyl)-lysine-mediated diabetic nephropathy (2020), Pharmacol. Res., 152, 104600 .